Organism: Escherichia coli K-12 MG1655
Source: RegulonDB 14.5
Location: 4386047-4390360, reverse strand
Promoter sequences: the transcription start is the capital letter

Genes in order:
1. psd (b4160): phosphatidylserine decarboxylase proenzyme
2. mscM (b4159): miniconductance mechanosensitive channel MscM

Transcription units:
- psd, mscM, from promoter psdp (sigma24), start -278 from psd, sequence gtgagttcggcctctggcacctggagccggaacaaatcactcagggctttgtcgaattccAtgactatttaggtctgtgta; repressed by CpxR-phosphorylated. Weak evidence.

Operon: psd-mscM
